Pathway figure: Caffeic acid in inhibiting UV‐induced melanoma progression
Paper: Life Factors and Melanoma: From the Macroscopic State to the Molecular Mechanism. Hanbin Wang, et al. Adv Sci (Weinh). 2025 Nov;12(43). PMC12631907, F5
Candidate Homo sapiens genes, from OCR of the figure and alias matching: FYN, FOS, FOSB, JUN, JUNB, JUND, NFKB1, PTGER2, PTGS2, MTCO2P12

Caption: Proposed mechanism of caffeic acid in inhibiting UV‐induced melanoma progression. Caffeic acid inhibits UVB‐induced COX‐2 expression and PEG2 generation by blocking Fyn kinase activity, which occurs through the inhibition of the AP‐1 and NF‐κB pathways, thereby generating a skin‐protective effect
